Curated chemical-gene interactions, Comparative Toxicogenomics Database
Organism: Homo sapiens

Interactions in context:
- the compound inhibits the reaction [DPP3 protein results in increased cleavage of Enkephalin, Leucine] (PMID 10873616)

Compound: spinorphin (MeSH C082392)
